# FFAR4
Organism: Homo sapiens
Protein name: Free fatty acid receptor 4

Ligands in cell-cell communication lists:
Docosahexaenoic acid: listed by MEBOCOST, MetaLinksDB; metabolite receptor; metabolite binding; score 900; PMID 24005906
Eicosapentaenoic acid: listed by MEBOCOST, MetaLinksDB; metabolite receptor; metabolite binding; score 911; PMID 27489163
Linoleic acid: listed by MEBOCOST, MetaLinksDB; metabolite receptor; metabolite activation
Myristic acid: listed by MEBOCOST, MetaLinksDB; metabolite receptor; metabolite activation; metabolite binding; score 900
Oleic acid: listed by MEBOCOST, MetaLinksDB; metabolite receptor; metabolite activation; metabolite binding; score 935
alpha-Linolenic acid: listed by MEBOCOST, MetaLinksDB; metabolite receptor; metabolite activation; metabolite binding; score 985
(-)-Morphine: listed by MetaLinksDB; metabolite binding; score 382
2-Arachidonyl Glycerol ether: listed by MetaLinksDB; metabolite binding; score 205
Acetaldehyde: listed by MetaLinksDB; metabolite binding; score 322
Adenosine: listed by MetaLinksDB; metabolite binding; score 237
Adrenic acid: listed by MetaLinksDB; metabolite binding; score 900
Alfentanil: listed by MetaLinksDB; metabolite binding; score 273
Amitriptyline: listed by MetaLinksDB; metabolite binding; score 286
Amoxapine: listed by MetaLinksDB; metabolite binding; score 214
Amphetamine: listed by MetaLinksDB; metabolite binding; score 275
Anandamide: listed by MetaLinksDB; metabolite binding; score 211
Carvedilol: listed by MetaLinksDB; metabolite binding; score 274
Chlorpromazine: listed by MetaLinksDB; metabolite binding; score 267
Ciprofloxacin: listed by MetaLinksDB; metabolite binding; score 282
Clenbuterol: listed by MetaLinksDB; metabolite binding; score 276
Cyclohexylamine: listed by MetaLinksDB; metabolite binding; score 307
D-Mannose: listed by MetaLinksDB; metabolite binding; score 322
Desipramine: listed by MetaLinksDB; metabolite binding; score 280
Dihomo-gamma-linolenic acid: listed by MetaLinksDB; metabolite binding; score 907
Docosapentaenoic acid (22n-3): listed by MetaLinksDB; metabolite binding; score 900
Dopamine: listed by MetaLinksDB; metabolite binding; score 274
Elaidic acid: listed by MetaLinksDB; metabolite binding; score 900
Glycine: listed by MetaLinksDB; metabolite binding; score 283
Histamine: listed by MetaLinksDB; metabolite binding; score 374; metabolite activation
Linolenelaidic acid: listed by MetaLinksDB; metabolite binding; score 985
Norepinephrine: listed by MetaLinksDB; metabolite binding; score 249
Nortriptyline: listed by MetaLinksDB; metabolite binding; score 286
Oxymetazoline: listed by MetaLinksDB; metabolite binding; score 270
PA(16:0/16:0): listed by MetaLinksDB; metabolite binding; score 322
PE(16:0/16:0): listed by MetaLinksDB; metabolite binding; score 322
Palmitic acid: listed by MetaLinksDB; metabolite binding; score 952; metabolite activation
Palmitoleic acid: listed by MetaLinksDB; metabolite binding; score 911
Polyoxyethylene 40 monostearate: listed by MetaLinksDB; metabolite binding; score 287
Prazosin: listed by MetaLinksDB; metabolite binding; score 366
Prostaglandin E1: listed by MetaLinksDB; metabolite binding; score 271
Prostaglandin E2: listed by MetaLinksDB; metabolite binding; score 309
Retinal: listed by MetaLinksDB; metabolite binding; score 322
Serotonin: listed by MetaLinksDB; metabolite binding; score 373
Stearic acid: listed by MetaLinksDB; metabolite binding; score 909
Tamsulosin: listed by MetaLinksDB; metabolite binding; score 325
Thioproperazine: listed by MetaLinksDB; metabolite binding; score 275
Thymidine: listed by MetaLinksDB; metabolite binding; score 205
Trazodone: listed by MetaLinksDB; metabolite binding; score 209
Trehalose: listed by MetaLinksDB; metabolite binding; score 322
Valsartan: listed by MetaLinksDB; metabolite binding; score 417; metabolite activation
beta-Ionone: listed by MetaLinksDB; metabolite binding; score 322
gamma-Linolenic acid: listed by MetaLinksDB; metabolite binding; score 900